Developing Genetic Engineering Techniques for Control of Seed Size and Yield
Developing Genetic Engineering Techniques for Control of Seed Size and Yield. Intikhab Alam, et al. Int J Mol Sci. 2022 Nov;23(21):13256. PMC9655546, F1

Signaling pathways and their correlated molecules involved in seed size regulation. (A) Ubiquitin–26s proteasome pathway (B) MAPK signaling pathway (C) IKU pathway (D) G-protein signaling pathway (E) Transcription regulatory factors.
